Organism: Homo sapiens
Source: CollecTRI2 (part 2 of 2)
Regulator class: DNA-binding transcription factor
Content: signed links from curated resources and from text mining of abstracts (ExTRI2); counts in brackets are statements of an increase or a decrease

Activated targets, continued:
- TNFSF4 (TNF superfamily member 4): ExTRI2, CytReg (6 up, 0 down); PMID 27708417
- TNP2: ExTRI2 (2 up, 0 down); PMID 7988559
- TPX2: ExTRI2 (3 up, 0 down); PMID 36198346
- TREM2: ExTRI2; PMID 32488843, 21690199
- TSPO: ExTRI2; PMID 30412797
- TYROBP: ExTRI2, GOA, DoRothEA_A (4 up, 0 down); PMID 21421043, 17827340, 12096031, 35078433, 21690199
- UCHL1: ExTRI2 (5 up, 0 down); PMID 21504384, 34686609
- VAV1: ExTRI2, TFactS, GEREDB, DoRothEA_A (3 up, 0 down); PMID 20100814, 11835402, 11750135
- WIPI1: ExTRI2 (2 up, 0 down); PMID 24991767
- XAF1: ExTRI2, GOA (2 up, 0 down); PMID 28481873
- ZEB1 (zinc finger E-box binding homeobox 1): ExTRI2; PMID 32210086
- ZNF300: ExTRI2, HTRI, TRRUST, DoRothEA_A (2 up, 0 down); PMID 20471086
- ZNF366: ExTRI2 (3 up, 0 down); PMID 30611612
- ZNF521: ExTRI2, GOA (3 up, 0 down); PMID 27506447
- ZNF687: ExTRI2; PMID 36372390

Repressed targets (96):
- MCL1 (MCL1 apoptosis regulator, BCL2 family member): ExTRI2, GOA (2 up, 1 down); PMID 12612065
- IL21 (interleukin 21): ExTRI2 (0 up, 2 down); PMID 26363052
- IL2RA (interleukin 2 receptor subunit alpha): ExTRI2; PMID 14688320
- SLC9C1 (solute carrier family 9 member C1): ExTRI2; PMID 1340156
- OPRM1 (opioid receptor mu 1): ExTRI2, TFactS, NTNU Curated (0 up, 3 down); PMID 20100814, 14998994
- IGF2 (insulin like growth factor 2): ExTRI2 (0 up, 2 down); PMID 25987019
- HLA-DQB2 (major histocompatibility complex, class II, DQ beta 2): ExTRI2; PMID 9442396
- PPARG (peroxisome proliferator activated receptor gamma): ExTRI2 (0 up, 3 down); PMID 25691151, 23775123, 31611602
- FTO (FTO alpha-ketoglutarate dependent dioxygenase): ExTRI2 (0 up, 2 down); PMID 35317283
- AICDA (activation induced cytidine deaminase): ExTRI2, GEREDB; PMID 20299102, 25288399
- ATG5 (autophagy related 5): ExTRI2 (1 up, 1 down); PMID 29743969, 29472524
- CCL3 (C-C motif chemokine ligand 3): ExTRI2 (0 up, 3 down); PMID 18485892
- CD274 (CD274 molecule): ExTRI2; PMID 36509766
- CCL8 (C-C motif chemokine ligand 8): ExTRI2; PMID 35285058
- METTL14 (methyltransferase 14, N6-adenosine-methyltransferase non-catalytic subunit): GOA
- SREBF1 (sterol regulatory element binding transcription factor 1): ExTRI2; PMID 31471020
- LILRB1 (leukocyte immunoglobulin like receptor B1): ExTRI2 (1 up, 1 down); PMID 14662864
- FOXP3 (forkhead box P3): ExTRI2; PMID 19046990
- CD80 (CD80 molecule): ExTRI2 (5 up, 1 down); PMID 21119111, 24282365
- NFE2 (nuclear factor, erythroid 2): ExTRI2; PMID 11997509
- CITED2 (Cbp/p300 interacting transactivator with ED-rich tail 2): ExTRI2 (0 up, 2 down); PMID 25184385
- IL12B (interleukin 12B): ExTRI2, TRRUST, TFactS, CytReg, DoRothEA_A (4 up, 3 down); PMID 11254706, 25567680, 8647196, 36650424, 14976188
- ATG16L1 (autophagy related 16 like 1): ExTRI2; PMID 29472524
- MYC (MYC proto-oncogene, bHLH transcription factor): ExTRI2, GEREDB (0 up, 2 down); PMID 11593411, 1896473, 1340156
- CD19 (CD19 molecule): ExTRI2 (2 up, 1 down); PMID 15163413, 28683581
- ITGB5 (integrin subunit beta 5): ExTRI2, GEREDB (0 up, 3 down); PMID 17277151, 10722663
- HBB (hemoglobin subunit beta): GEREDB; PMID 9028962
- CASP1 (caspase 1): ExTRI2; PMID 35792203
- PRDM1 (PR/SET domain 1): ExTRI2, NTNU Curated (1 up, 1 down); PMID 19828640, 25288399
- MMP14 (matrix metallopeptidase 14): ExTRI2 (0 up, 2 down); PMID 18354229
- RAG2 (recombination activating 2): ExTRI2; PMID 11869688
- IKZF1 (IKAROS family zinc finger 1): ExTRI2 (1 up, 1 down); PMID 9133423, 26932576
- MAPK1 (mitogen-activated protein kinase 1): ExTRI2, TRRUST (1 up, 1 down); PMID 22075620, 36650424
- E2F1 (E2F transcription factor 1): ExTRI2 (1 up, 4 down); PMID 24316397, 28223367
- HAND2 (heart and neural crest derivatives expressed 2): ExTRI2; PMID 24373357
- SIRT1 (sirtuin 1): ExTRI2 (0 up, 2 down); PMID 29162670
- GFI1 (growth factor independent 1 transcriptional repressor): ExTRI2, NTNU Curated (1 up, 1 down); PMID 20516218, 16923394
- CTSG (cathepsin G): ExTRI2, TRRUST, TFactS, DoRothEA_A (2 up, 1 down); PMID 16019164
- HES1 (hes family bHLH transcription factor 1): ExTRI2, GEREDB (0 up, 2 down); PMID 12027437
- CEBPB (CCAAT enhancer binding protein beta): ExTRI2 (0 up, 4 down); PMID 18463231, 28536633
- CD40LG (CD40 ligand): ExTRI2 (0 up, 2 down); PMID 26363052
- CDKN2A (cyclin dependent kinase inhibitor 2A): ExTRI2, DoRothEA_A (0 up, 3 down); PMID 24344258, 16331260
- INPP5D (inositol polyphosphate-5-phosphatase D): ExTRI2 (1 up, 1 down); PMID 36417294, 34189529
- ACLY (ATP citrate lyase): ExTRI2; PMID 30853332
- GSR (glutathione-disulfide reductase): ExTRI2; PMID 9716585
- APOE (apolipoprotein E): GOA
- MAFB (MAF bZIP transcription factor B): ExTRI2; PMID 32213710
- KLF1 (KLF transcription factor 1): ExTRI2; PMID 22357756, 16626682
- MMP1 (matrix metallopeptidase 1): ExTRI2, GEREDB (1 up, 4 down); PMID 9178763
- HCK (HCK proto-oncogene, Src family tyrosine kinase): ExTRI2, TRRUST, NTNU Curated, DoRothEA_A (1 up, 2 down); PMID 21993313
- EPB41 (erythrocyte membrane protein band 4.1): ExTRI2 (0 up, 3 down); PMID 14647452, 20190819, 18560381
- MME (membrane metalloendopeptidase): ExTRI2, TRRUST, DoRothEA_A (3 up, 1 down); PMID 15892171, 20947507
- PAX5 (paired box 5): ExTRI2, GEREDB, NTNU Curated (2 up, 4 down); PMID 10688639, 15469848, 16141339, 25288399
- GATA3 (GATA binding protein 3): ExTRI2, GEREDB (1 up, 5 down); PMID 19843690, 26361334, 23444353, 19801513
- ZFPM1 (zinc finger protein, FOG family member 1): ExTRI2, NTNU Curated; PMID 12032776
- VIM (vimentin): ExTRI2, GOA; PMID 20139074
- TRIM10 (tripartite motif containing 10): ExTRI2, GEREDB (0 up, 4 down); PMID 18560381
- ANXA1 (annexin A1): ExTRI2, SIGNOR (1 up, 5 down); PMID 19428102, 37012859, 28373208
- ALOX15 (arachidonate 15-lipoxygenase): ExTRI2, TRRUST (2 up, 1 down); PMID 16320347, 17439326, 35721535
- CCL17 (C-C motif chemokine ligand 17): ExTRI2 (1 up, 1 down); PMID 34807993, 33733641
- HLA-DQB1 (major histocompatibility complex, class II, DQ beta 1): GEREDB; PMID 7592651, 9442396
- RAG1 (recombination activating 1): ExTRI2 (2 up, 2 down); PMID 37195219, 11869688, 14688320
- CLU (clusterin): GOA
- TAL1 (TAL bHLH transcription factor 1, erythroid differentiation factor): ExTRI2, TFactS, GEREDB, DoRothEA_A (1 up, 3 down); PMID 20100814, 16298389, 24944583
- MIR199A2 (microRNA 199a-2): ExTRI2; PMID 25258381
- GATA1 (GATA binding protein 1): ExTRI2, TRRUST, TFactS, GEREDB, NTNU Curated, DoRothEA_A (8 up, 15 down); PMID 20304827, 11001896, 10411939, 14559995, 11023493, 23306203, 22357756, 17951405 and 5 more
- MYB (MYB proto-oncogene, transcription factor): ExTRI2, TFactS, GEREDB, DoRothEA_A (0 up, 6 down); PMID 20100814, 12027437, 9292515, 27607579, 23444353
- FCER1G (Fc epsilon receptor Ig): ExTRI2, NTNU Curated (1 up, 1 down); PMID 23534406, 36368013, 35078433
- CD68 (CD68 molecule): ExTRI2, TRRUST, TFactS, SIGNOR, GEREDB, DoRothEA_A (4 up, 7 down); PMID 12676954, 20100814, 9479000
- IL13 (interleukin 13): ExTRI2, GEREDB (1 up, 5 down); PMID 18680724, 26361334, 37984154
- TNFRSF10B (TNF receptor superfamily member 10b): ExTRI2, GOA (3 up, 1 down); PMID 28362429
- MT1G (metallothionein 1G): ExTRI2, GOA (0 up, 4 down); PMID 33653779, 20139074, 25072246
- NAB2 (NGFI-A binding protein 2): ExTRI2, SIGNOR (2 up, 1 down); PMID 16923394
- FLT3 (fms related receptor tyrosine kinase 3): ExTRI2, GEREDB, NTNU Curated (0 up, 6 down); PMID 16271760, 20510866, 15032574, 36198439, 24810486, 20510871, 20969585, 24445817 and 4 more
- MT1A (metallothionein 1A): ExTRI2; PMID 23501100
- MACROD1 (mono-ADP ribosylhydrolase 1): ExTRI2, TRRUST, DoRothEA_A (0 up, 3 down); PMID 19698236
- FASN (fatty acid synthase): ExTRI2; PMID 25691151
- NR3C2 (nuclear receptor subfamily 3 group C member 2): ExTRI2 (1 up, 3 down); PMID 9354684, 15912359
- RTEL1 (regulator of telomere elongation helicase 1): ExTRI2; PMID 20302858
- TP53 (tumor protein p53): ExTRI2; PMID 18193090
- SIRT6 (sirtuin 6): ExTRI2; PMID 31471020
- TFEC (transcription factor EC): ExTRI2, TFactS, GEREDB, DoRothEA_A (2 up, 1 down); PMID 20100814, 9973413
- TCF7 (transcription factor 7): ExTRI2; PMID 23444353
- MIR17HG (miR-17-92a-1 cluster host gene): ExTRI2 (0 up, 3 down); PMID 21897363, 27353423
- CXCL5 (C-X-C motif chemokine ligand 5): ExTRI2; PMID 35285058
- CD1D (CD1d molecule): ExTRI2; PMID 16002702, 37077920
- HOXB4 (homeobox B4): ExTRI2 (0 up, 2 down); PMID 20501800
- BCL2L11 (BCL2 like 11): ExTRI2, NTNU Curated (1 up, 5 down); PMID 23852375, 25919951, 21897363
- PARG (poly(ADP-ribose) glycohydrolase): ExTRI2, HTRI, TRRUST, GEREDB, DoRothEA_A (0 up, 3 down); PMID 19076642
- ADAR (adenosine deaminase RNA specific): ExTRI2 (3 up, 1 down); PMID 19422845
- BCL2 (BCL2 apoptosis regulator): ExTRI2, GOA (0 up, 4 down); PMID 36648591, 19281794, 9590129
- PIK3AP1 (phosphoinositide-3-kinase adaptor protein 1): ExTRI2 (0 up, 2 down); PMID 34839795
- FPR1 (formyl peptide receptor 1): ExTRI2, DoRothEA_A (1 up, 1 down); PMID 22174875
- MMP2 (matrix metallopeptidase 2): ExTRI2, TFactS, NTNU Curated, DoRothEA_A; PMID 10867017
- GATA2 (GATA binding protein 2): ExTRI2, SIGNOR, GEREDB, NTNU Curated (0 up, 10 down); PMID 12433372, 10411939, 26361334, 15538755, 11719365
- FOXO3 (forkhead box O3): ExTRI2; PMID 29693176

Targets with no sign in the literature, given a positive sign by the database's default rules (107):
- ADH1B (alcohol dehydrogenase 1B (class I), beta polypeptide): ExTRI2; PMID 36702668
- AGT (angiotensinogen): ExTRI2; PMID 27866912
- APBB1IP (amyloid beta precursor protein binding family B member 1 interacting protein): DoRothEA_A
- ARG1 (arginase 1): ExTRI2; PMID 21757649
- ASB2 (ankyrin repeat and SOCS box containing 2): ExTRI2; PMID 34714913
- ATP1B3 (ATPase Na+/K+ transporting subunit beta 3): ExTRI2; PMID 31331374
- AURKB (aurora kinase B): ExTRI2; PMID 27866912
- B2M (beta-2-microglobulin): TFactS, DoRothEA_A
- BCL2A1 (BCL2 related protein A1): ExTRI2; PMID 20200559
- BCOR (BCL6 corepressor): ExTRI2; PMID 24944583
- CD163 (CD163 molecule): TRRUST, TFactS, DoRothEA_A; PMID 10725797
- CD22 (CD22 molecule): ExTRI2, TRRUST, DoRothEA_A; PMID 15892171
- CD47 (CD47 molecule): DoRothEA_A
- CD53 (CD53 molecule): ExTRI2, DoRothEA_A; PMID 12096031
- CD58 (CD58 molecule): DoRothEA_A
- CD79A (CD79a molecule): ExTRI2; PMID 15892171
- CHI3L1 (chitinase 3 like 1): TFactS
- CLC (Charcot-Leyden crystal galectin): ExTRI2; PMID 8400237
- CORO1A (coronin 1A): ExTRI2; PMID 23252456
- CREBBP (CREB binding lysine acetyltransferase): DoRothEA_A
- CSF3 (colony stimulating factor 3): ExTRI2, GEREDB; PMID 12130514, 20864248
- CTDSP1 (CTD small phosphatase 1): ExTRI2; PMID 10967134
- CX3CR1 (C-X3-C motif chemokine receptor 1): ExTRI2; PMID 37790476
- CXCL14 (C-X-C motif chemokine ligand 14): ExTRI2; PMID 24944583
- CXCR2 (C-X-C motif chemokine receptor 2): TFactS, DoRothEA_A
- DPP4 (dipeptidyl peptidase 4): ExTRI2; PMID 34378358
- EGR1 (early growth response 1): ExTRI2; PMID 9010223
- ELF1 (E74 like ETS transcription factor 1): ExTRI2; PMID 20525788
- ERG (ETS transcription factor ERG): DoRothEA_A
- ETS2 (ETS proto-oncogene 2, transcription factor): ExTRI2, NTNU Curated; PMID 10523830
- FCGR1BP (Fc gamma receptor Ib, pseudogene): TFactS; PMID 20100814
- FCGR3B (Fc gamma receptor IIIb): TFactS
- FLII (FLII actin remodeling protein): TFactS, DoRothEA_A
- FOLR1 (folate receptor alpha): TFactS
- FOS (Fos proto-oncogene, AP-1 transcription factor subunit): ExTRI2, DoRothEA_A; PMID 8164681, 9010223
- FZD4 (frizzled class receptor 4): NTNU Curated; PMID 17008382
- FZD5 (frizzled class receptor 5): ExTRI2; PMID 24944583
- FZD7 (frizzled class receptor 7): ExTRI2; PMID 17273804
- FZD8 (frizzled class receptor 8): ExTRI2; PMID 24944583
- GPD2 (glycerol-3-phosphate dehydrogenase 2): TFactS
- GPR132 (G protein-coupled receptor 132): ExTRI2; PMID 19930466
- GPR183 (G protein-coupled receptor 183): ExTRI2; PMID 27829444
- GYPA (glycophorin A (MNS blood group)): TFactS
- HCLS1 (hematopoietic cell-specific Lyn substrate 1): ExTRI2; PMID 16709844
- HES6 (hes family bHLH transcription factor 6): ExTRI2; PMID 24944583
- HHEX (hematopoietically expressed homeobox): ExTRI2; PMID 28189604
- IFT122 (intraflagellar transport 122): ExTRI2; PMID 17379731
- IGHG3 (immunoglobulin heavy constant gamma 3 (G3m marker)): TFactS
- IGHMBP2 (immunoglobulin mu DNA binding protein 2): ExTRI2, GEREDB; PMID 20441787
- IKZF3 (IKAROS family zinc finger 3): ExTRI2; PMID 34341502
- IL18R1 (interleukin 18 receptor 1): ExTRI2; PMID 20510871
- IL33R (interleukin 33 receptor): ExTRI2; PMID 22824976
- IL34 (interleukin 34): CytReg; PMID 25574134
- IL5RA (interleukin 5 receptor subunit alpha): DoRothEA_A
- ITGB1 (integrin subunit beta 1): DoRothEA_A
- ITPKA (inositol-trisphosphate 3-kinase A): ExTRI2; PMID 24944583
- KCNMA1 (potassium calcium-activated channel subfamily M alpha 1): DoRothEA_A
- LCN2 (lipocalin 2): ExTRI2; PMID 9339356
- LCP2 (lymphocyte cytosolic protein 2): DoRothEA_A
- LRG1 (leucine rich alpha-2-glycoprotein 1): ExTRI2, NTNU Curated; PMID 18272588, 12223515
- LSP1 (lymphocyte specific protein 1): HTRI, TFactS, DoRothEA_A; PMID 9257843
- LTBR (lymphotoxin beta receptor): ExTRI2; PMID 9920760
- LYZ (lysozyme): GEREDB; PMID 9368014
- MAF (MAF bZIP transcription factor): ExTRI2; PMID 31061528
- MCM3AP (minichromosome maintenance complex component 3 associated protein): ExTRI2, TFactS, DoRothEA_A; PMID 11641399
- MEF2C (myocyte enhancer factor 2C): ExTRI2; PMID 19169261
- MIR23A (microRNA 23a): ExTRI2; PMID 20399246, 37508356
- MS4A1 (membrane spanning 4-domains A1): ExTRI2, TRRUST, TFactS; PMID 11226004, 15892171, 19769942, 20100814, 32482755
- MS4A6A (membrane spanning 4-domains A6A): ExTRI2; PMID 37253165
- MSR1 (macrophage scavenger receptor 1): TRRUST, TFactS, DoRothEA_A; PMID 7777517, 20100814, 8007948
- MYH11 (myosin heavy chain 11): ExTRI2; PMID 36702668
- MYOM2 (myomesin 2): ExTRI2; PMID 7806389, 1385809
- NLRC5 (NLR family CARD domain containing 5): ExTRI2; PMID 34307322
- NOS3 (nitric oxide synthase 3): TFactS
- NR3C1 (nuclear receptor subfamily 3 group C member 1): HTRI, TFactS, DoRothEA_A; PMID 16263717, 20100814
- NSFL1C (NSFL1 cofactor): TRRUST; PMID 10542290
- PAICS (phosphoribosylaminoimidazole carboxylase and phosphoribosylaminoimidazolesuccinocarboxamide synthase): ExTRI2; PMID 35361282
- PBX3 (PBX homeobox 3): ExTRI2; PMID 24445817
- PDGFRB (platelet derived growth factor receptor beta): TFactS, DoRothEA_A
- PLIN2 (perilipin 2): ExTRI2; PMID 16272134
- PLN (phospholamban): ExTRI2; PMID 36702668
- PRDM16 (PR/SET domain 16): ExTRI2; PMID 24944583
- PTCRA (pre T cell antigen receptor alpha): ExTRI2; PMID 11870636
- PTPRE (protein tyrosine phosphatase receptor type E): DoRothEA_A
- PTPRO (protein tyrosine phosphatase receptor type O): ExTRI2; PMID 19167354
- QRSL1 (glutaminyl-tRNA amidotransferase subunit QRSL1): ExTRI2; PMID 10523830
- RBPJ (recombination signal binding protein for immunoglobulin kappa J region): ExTRI2; PMID 29032174
- ROBO3 (roundabout guidance receptor 3): ExTRI2; PMID 24944583
- RPS19 (ribosomal protein S19): ExTRI2; PMID 26447946
- RUNX3 (RUNX family transcription factor 3): ExTRI2, NTNU Curated; PMID 24249112
- SCARB1 (scavenger receptor class B member 1): TRRUST, TFactS, DoRothEA_A; PMID 8007948
- SCARB2 (scavenger receptor class B member 2): TRRUST, TFactS, DoRothEA_A; PMID 8007948
- SERPINB1 (serpin family B member 1): ExTRI2, HTRI, TFactS, DoRothEA_A; PMID 10861849, 20100814
- SF1 (splicing factor 1): ExTRI2; PMID 10360842
- SLC11A1 (solute carrier family 11 member 1): ExTRI2; PMID 12904288, 24832660
- SLC31A1 (solute carrier family 31 member 1): ExTRI2; PMID 36675183
- SPIB (Spi-B transcription factor): ExTRI2; PMID 26932576
- STAT3 (signal transducer and activator of transcription 3): TRRUST, DoRothEA_A; PMID 24429361
- TBP (TATA-box binding protein): TFactS
- TBXAS1 (thromboxane A synthase 1): DoRothEA_A
- TGFBR2 (transforming growth factor beta receptor 2): ExTRI2, TFactS, DoRothEA_A; PMID 14976186
- TLR9 (toll like receptor 9): ExTRI2; PMID 17360957
- TOMM40 (translocase of outer mitochondrial membrane 40): ExTRI2; PMID 37253165
- TREM1 (triggering receptor expressed on myeloid cells 1): ExTRI2, GEREDB; PMID 17634956, 21421043, 18628981
- VIP (vasoactive intestinal peptide): DoRothEA_A
- WAS (WASP actin nucleation promoting factor): ExTRI2, TRRUST, TFactS, DoRothEA_A; PMID 10066431, 38146020
- ZNF202 (zinc finger protein 202): ExTRI2; PMID 12611910

Regulator: SPI1 (Spi-1 proto-oncogene)
